SynGO synapse annotation of Gabra4
GO-CAM causal activity model. Organism: Rattus norvegicus.
Rationale: Fig.4: "Altered synaptic and extrasynaptic sensitivity to THIP and LaCl3 after CIE treatment." - "In recombinant receptor studies, these compounds were shown to have a particularly high affinity for the α4β3δ GABAAR subunit combination (Brown et al., 2002) ... Application of THIP (1 μm) produced large increases in Ihold and a small but significant prolongation of the mIPSC decay time in DG cells from saline-treated rats. Subsequent addition of LaCl3 (100 μm) produced a significant reduction in the THIP-induced tonic current, without affecting mIPSC decay (Fig. 4A,B)." Fig.5: "Altered synaptic and extrasynaptic sensitivity to Ro15-4513 after CIE treatment." - "we examined the effect of CIE treatment on responses to Ro15-4513, a partial inverse agonist at the benzodiazepine site of α1- and α2-containing GABAARs, which was also shown to bind with high affinity at α4-containing GABAARs (Knoflach et al., 1996). Importantly, Ro15-4513 has agonist activity at α4β3γ2 GABAARs but does not modulate α4β3δ GABAARs (Brown et al., 2002). In DG cells from saline-treated rats, Ro15-4513 (0.3 μm) slightly but significantly potentiated both mIPSCs and Ihold (Fig. 5A,B). After CIE treatment, mIPSC potentiation by Ro15-4513 was markedly increased, whereas Ihold was now inhibited by the drug." Abstract: "Electrophysiological assays demonstrated a CIE-induced long-term loss of extrasynaptic GABAA receptor (GABAAR) responsiveness and a gain of synaptic GABAAR responsiveness of CA1 pyramidal and dentate granule neurons to EtOH that we were able to relate to behavioral effects. After CIE treatment, the α4 subunit-preferring GABAAR ligands 4,5,6,7 tetrahydroisoxazolo[5,4-c]pyridin-3-ol, La3+, and Ro15-4513 (ethyl-8-azido-5,6-dihydro-5-methyl-6-oxo-4H-imidazo[1,5α][1,4]benzodiazepine-3-carboxylate) exerted decreased effects on extrasynaptic currents but had increased effects on synaptic currents. Electron microscopy revealed an increase in central synaptic localization of α4 but not δ subunits within GABAergic synapses on the dentate granule cells of CIE rats." - In short, alpha4 containing GABAaRs move from the extrasynaptic membrane into the synaptic specialization membrane after chronic intermittent ethanol (CIE) treatment.. Experimental description: "Male Sprague Dawley rats (170-190 g) were housed i..."

Annotated activities:
1. transmitter-gated monoatomic ion channel activity involved in regulation of postsynaptic membrane potential, enabled by Gabra4 [patch-clamp recording, pharmacological assay: PMID 16467523]
   occurs in: GABA-ergic synapse (part of hippocampal formation) [PMID 16467523]

Gene products: Gabra4